BUD17 (SGD:S000005310)
GO-CAM causal activity model. Organism: Saccharomyces cerevisiae S288C.

Annotated activities:
- BUD17 acts in pyridoxal 5'-phosphate biosynthetic process [PMID 9099727]
- BUD17 has pyridoxal kinase activity [PMID 9099727]
Other statements:
- BUD17 (located in cytoplasm) [PMID 14562095]
- BUD17 (located in nucleus) [PMID 14562095]